Reaction: 4-Fluoro-L-phenylalanine <-> NH3 + 4-Fluoro-trans-cinnamate (SABIO-RK)
MetaNetX Reaction: MNXR144354

Petroselinum crispum: phenylalanine ammonia-lyase (EC 4.3.1.24).
  - 4-Fluoro-L-phenylalanine => 4-Fluoro-trans-cinnamate + NH3; recombinant; pH 8.8, 30 °C; Km(4-Fluoro-L-phenylalanine) 1e-05 M, concentration(4-Fluoro-L-phenylalanine) 5e-05 to 0.01 M